Gale (MGI:MGI:1921496)
Organism: Mus musculus
Type: Gene Ontology causal activity model

Annotated activities:
- Gale has UDP-glucose 4-epimerase activity; occurs in liver [direct assay: PMID 14741191]
- Gale has UDP-glucose 4-epimerase activity; occurs in heart [direct assay: PMID 14741191]
- Gale acts causally upstream of or within beta-D-galactose catabolic process via UDP-galactose, Leloir pathway (occurs in heart) [curator inference: PMID 14741191]
- Gale acts causally upstream of or within glycolytic process (occurs in liver) [curator inference: PMID 14741191]
- Gale acts causally upstream of or within glycolytic process (occurs in heart) [curator inference: PMID 14741191]
- Gale acts causally upstream of or within beta-D-galactose catabolic process via UDP-galactose, Leloir pathway (occurs in liver) [curator inference: PMID 14741191]
- Gale acts causally upstream of or within galactose metabolic process [direct assay: PMID 14741191]